quinate degradation II

Source: MetaCyc pathway diagram

Processes:
1. L-quinate + NAD+ => 3-dehydroquinate + NADH + H+
   catalysed by: QutB; QsuD
2. 3-dehydroquinate <=> H2O + 3-dehydroshikimate
   catalysed by: AroD (inhibited by chloride, diethylpyrocarbonate, succinate, 3-dehydroquinate, sodium tetrahydridoborate, acetate); periplasmic dehydroquinate dehydratase; AroQ; QuiB; QsuC; AroC; AroD; shikimate dehydrogenase [chloroplast]; pentafunctional AROM polypeptide
3. 3-dehydroshikimate => H2O + protocatechuate
   catalysed by: NCU06024; QsuB; AsbF (needs or is activated by Mn2+) (inhibited by Zn2+); QuiC; dehydroshikimate dehydratase

Identifier: PWY-6416
